The pathway proposed in this study
Mitochondrial Abnormality Facilitates Cyst Formation in Autosomal Dominant Polycystic Kidney Disease. Yu Ishimoto, et al. Mol Cell Biol. 2017 Dec 15;37(24):e00337-17. PMC5705822, F13

Schematic of the pathway proposed in this study. A decreased intracellular Ca2+ concentration reduces PGC-1α expression via calcineurin, p38 MAPK, and NOS deactivation, whereas PKA upregulates mitochondrial respiration. These mechanisms enhance mitochondrial superoxide production, which contributes to ERK/MAPK signaling in cyst epithelial cells. PC 1, polycystin 1; PC 2, polycystin 2; AC 6, adenylate cyclase 6; V2R, vasopressin-2 receptor; Gs, stimulatory G protein.
